A KEGG ortholog group

Pathways
- Oxidative phosphorylation (map00190)
- Metabolic pathways (map01100)
- Thermogenesis (map04714)

Modules
- Cytochrome c oxidase (M00154)

Diseases
- Cytochrome c oxidase (COX) deficiency (H01368)

Functional classification
- KEGG Orthology (KO) > Brite Hierarchies > Protein families: genetic information processing > Mitochondrial biogenesis
- Mitochondrial biogenesis > Mitochondrial quality control factors > Mitochondrial respiratory chain complex assembly factors > Complex-IV assembly factors

This ortholog is cytochrome c oxidase assembly protein subunit 11.
KEGG ortholog K02258
Symbol: COX11, ctaG

Genes in model organisms
- Homo sapiens (human): COX11
- Mus musculus (house mouse): Cox11
- Drosophila melanogaster (fruit fly): Cox11
- Caenorhabditis elegans (nematode): cox-11
- Saccharomyces cerevisiae (budding yeast): COX11
- Arabidopsis thaliana (thale cress): AT1G02410
- Rattus norvegicus (rat): Cox11
- Danio rerio (zebrafish): cox11
- Schizosaccharomyces pombe (fission yeast): cox1101, cox1102
- Oryza sativa japonica (Japanese rice): 4333922
- Pseudomonas aeruginosa PAO1: PA0107

Cross-references
- COG: COG3175
- TC: 3.D.4.8

References
- Carr HS et al. Functional analysis of the domains in Cox11. J Biol Chem 280:22664-9 (2005) doi:10.1074/jbc.M414077200
